LZTS2: innate immunity interactions
Curated in InnateDB. Organism: Homo sapiens.

BYSL interacts with LZTS2 (physical association). two hybrid, PMID 25416956
CTNNB1 physically interacts with LZTS2 (physical interaction). two hybrid, PMID 17000760; coimmunoprecipitation, epithelial cell, colorectal adenocarcinoma cell line, PMID 17000760; gst pull down, PMID 17000760
SLC25A6 interacts with LZTS2 (physical association). two hybrid, PMID 25416956